Cyp3a25 (MGI:MGI:1930638)
Organism: Mus musculus
Type: Gene Ontology causal activity model

Annotated activities:
- Cyp3a25 acts causally upstream of or within response to bacterium [PMID 23012479]